Metabolic pathway visualization and relative metabolite abundance for soybeans fermented by Aspergillus oryzae (AO) or Bacillus subtilis (BS) after water extraction at 55 °C
Metabolic Profiling-Based Evaluation of the Fermentative Behavior of Aspergillus oryzae and Bacillus subtilis for Soybean Residues Treated at Different Temperatures. Hyejin Hyeon, et al. Foods. 2020 Feb;9(2):117. PMC7074079, F6

Metabolic pathway visualization and relative metabolite abundance for soybeans fermented by Aspergillus oryzae (AO) or Bacillus subtilis (BS) after water extraction at 55 °C. Fold changes from AO to BS were converted into log2FC (BS/AO) values ranging from −5.50 to 5.50. Positive log2FC values imply higher levels in BS-fermented soybeans and are shown in red, while negative log2FC values imply higher levels in AO-fermented soybeans and are shown in green. Extremely significant differences between AO and BS groups were identified by the t-test (* p < 0.0001).
